Type: complex
Organism: Homo sapiens

Targets:
[this complex] up-regulates the activity of Cohesin complex (complex) by relocalization. PMID 27025256
[this complex] up-regulates the activity of Shelterin complex (complex) by relocalization. PMID 33015044

Regulator: TTM complex
Identifier: SIGNOR-C305
Members: MAJIN, TERB1, TERB2